MNXR205075: reaction in the MetaNetX namespace

Reaction: (10Z,13Z,16Z)-docosatrienoyl-CoA + H2O = CoA + 10,13,16-Docosatrienoic acid
Mass and charge balanced.
Compounds:
- (10Z,13Z,16Z)-docosatrienoyl-CoA (MNXM149266; chebi:74423), C43H68N7O17P3S, charge -4, SMILES CCCCC/C=C\C/C=C\C/C=C\CCCCCCCCC(=O)SCCNC(=O)CCNC(=O)[C@H](O)C(C)(C)COP(=O)([O-])OP(=O)([O-])OC[C@H]1O[C@@H](N2C=NC3=C2N=CN=C3N)[C@H](O)[C@@H]1OP(=O)([O-])[O-]
- H2O (WATER; mnx:WATER), H2O, charge 0, SMILES [H]O[H]
- CoA (MNXM727276; chebi:57287), C21H32N7O16P3S, charge -4, SMILES CC(C)(COP(=O)([O-])OP(=O)([O-])OC[C@H]1O[C@@H](N2C=NC3=C2N=CN=C3N)[C@H](O)[C@@H]1OP(=O)([O-])[O-])[C@@H](O)C(=O)NCCC(=O)NCCS
- 10,13,16-Docosatrienoic acid (MNXM816376; lipidmapsM:LMFA04000090), C22H38O2, charge 0, SMILES CCCCCC=CCC=CCC=CCCCCCCCCC(=O)O

The same reaction in each source database:
- VMH HMR_0438: Water + cis,cis,cis-10,13,16-docosatrienoyl-CoA => h + Coenzyme A + 10Z,13Z,16Z-Docosatriynoic Acid
